Tbxas1: innate immunity interactions
Curated in InnateDB. Organism: Mus musculus.

- Stat4 interacts with Tbxas1 (transcriptional regulation; Tbxas1 dna). chromatin immunoprecipitation array, CD4-positive helper T cell, PMID 19710469